Pathway: phosphatidylethanolamine biosynthesis
Organism: Desulfitobacterium hafniense (strain Y51)

Class: Phospholipid metabolism

Sub-pathway: phosphatidylethanolamine from CDP-diacylglycerol
Step 2 of 2: Phosphatidylserine decarboxylase proenzyme, gene psd (DSY2396), UniProt Q24UV7, EC 4.1.1.65
  a 1,2-diacyl-sn-glycero-3-phospho-L-serine + H(+) = a 1,2-diacyl-sn-glycero-3-phosphoethanolamine + CO2 [RHEA:20828]
  Cofactors: pyruvate
  Location: Cell membrane; Peripheral membrane protein
  Function: Catalyzes the formation of phosphatidylethanolamine (PtdEtn) from phosphatidylserine (PtdSer).
  Evidence for the pathway: by sequence model
